XPOT: pathway-derived functional interactions
Reactome functional interaction network. Organism: Homo sapiens.

- XPOT is acted on by [catalysis] AAAS, NDC1, NUP107, NUP133, NUP153, NUP155, NUP160, NUP188, NUP205, NUP210, NUP214, NUP35, NUP37, NUP42, NUP43, NUP50, NUP54, NUP58, NUP62, NUP85, NUP88, NUP93, NUP98, POM121, POM121C, RAE1, RANBP2, SEC13, SEH1L, TPR.
- XPOT is functionally linked, without direction, to [same complex, shared input] RAN.